steroid 15beta-monooxygenase
EC 1.14.15.8
Class: Oxidoreductases > Acting on paired donors, with incorporation or reduction of molecular oxygen > With reduced iron-sulfur protein as one donor, and incorporation of one atom of oxygen into the other donor
Systematic name: progesterone,reduced-ferredoxin:oxygen oxidoreductase (15beta-hydroxylating)
Also called: cytochrome P-450meg; cytochrome P450meg; steroid 15beta-hydroxylase; CYP106A2; BmCYP106A2

Reaction:
  progesterone + 2 reduced [2Fe-2S] ferredoxin + O2 = 15beta-hydroxyprogesterone + 2 oxidized [2Fe-2S] ferredoxin + H2O

Reactions in KEGG:
  Progesterone + 2 Reduced [2Fe-2S] ferredoxin + Oxygen <=> 15beta-Hydroxyprogesterone + 2 Oxidized [2Fe-2S] ferredoxin + H2O (R09587)

Substrates:
  progesterone; reduced [2Fe-2S] ferredoxin; O2

Products:
  15beta-hydroxyprogesterone; oxidized [2Fe-2S] ferredoxin; H2O

Comment:
  The enzyme from the bacterium Bacillus megaterium hydroxylates a variety of 3-oxo-Delta4-steroids in position 15beta. Ring A-reduced, aromatic, and 3beta-hydroxy-Delta4-steroids do not serve as substrates [2].

Orthologs:
  steroid 15beta-monooxygenase (CYP106A2, K21114)

History:
  EC 1.14.15.8 created 2010

References:
  Berg A et al. Purification and characterization of cytochrome P-450meg. J Biol Chem 254:5264-71 (1979) PMID:109432
  Berg A et al. Characterization of a cytochrome P-450-dependent steroid hydroxylase system present in Bacillus megaterium. J Biol Chem 251:2831-8 (1976) PMID:177422
  Lisurek M et al. Identification of monohydroxy progesterones produced by CYP106A2 using comparative HPLC and electrospray ionisation collision-induced dissociation mass spectrometry. Biochem Biophys Res Commun 319:677-82 (2004) PMID:15178459
  Goni G et al. Cyanobacterial electron carrier proteins as electron donors to CYP106A2 from Bacillus megaterium ATCC 13368. Biochim Biophys Acta 1794:1635-42 (2009) PMID:19635596
  Lisurek M et al. Theoretical and experimental evaluation of a CYP106A2 low homology model and production of mutants with changed activity and selectivity of hydroxylation. Chembiochem 9:1439-49 (2008) PMID:18481342
